Organism: Homo sapiens
Category: Drug Action

Compounds and other labels in the diagram:
Lenalidomide

Pathway: Lenalidomide Drug Metabolism Action Pathway (PW144602)